o-Phthalaldehyde
Mus musculus, Comparative Toxicogenomics Database, MeSH D009764

O-Phthalaldehyde affects the expression of mRNA:
- Aicda, Akr1c18, Ccl6, Ccna2, Ccnb1, Ccne2, Ccr4, Cd207, Cd5l, Cd83, Cdc20, Cdc25c, Cdk1, Clec7a, Col8a1, Cphx1, Ctla4, E2f1, Fabp7, Fxyd4, Gzmb, Iglv1, Il12b, Il21, Il2ra, Il4, Itgav, Lgals7, Mcpt1, Mcpt8, Mki67, Nts, Thbs1, Thbs4, Timd2, Timp1, Trpm6 (PMID 22302311)

O-Phthalaldehyde results in increased expression of mRNA:
- Ifng, Il10, Il13, Il1b, Tnf (PMID 21785612)
- Il4, Il5 (PMID 19110043)

O-Phthalaldehyde results in decreased expression of mRNA:
- Cyp1a1, Cyp2e1 (PMID 20112102)

O-Phthalaldehyde results in increased expression of protein:
- Il4 (PMID 20176622)

Effects on cell and tissue processes:
- [o-Phthalaldehyde affects immune system process] which affects the susceptibility to didecyldimethylammonium, in Lymph Nodes, Lymphocytes (PMID 32647894)
- didecyldimethylammonium promotes the reaction [o-Phthalaldehyde results in increased positive regulation of B cell activation], in Lymph Nodes, B-Lymphocytes (PMID 32647894)
- o-Phthalaldehyde results in increased positive regulation of B cell activation, in Lymph Nodes, B-Lymphocytes (PMID 32647894)
- didecyldimethylammonium promotes the reaction [[o-Phthalaldehyde results in increased positive regulation of T-helper 2 cell cytokine production] which results in increased expression of IL4 mRNA], in Lymph Nodes, Th2 Cells (PMID 32647894)
- [o-Phthalaldehyde results in increased positive regulation of T-helper 2 cell cytokine production] which results in increased expression of IL4 mRNA, in Lymph Nodes, Th2 Cells (PMID 32647894)
